Organism: Homo sapiens
Source: UniProt location, location

Members (107):
- AMOT, AMOTL1, ARHGAP17, ARHGEF2, ASH1L, CCDC85C, CGN, CGNL1, CLDN1, CLDN10, CLDN11, CLDN12, CLDN14, CLDN15, CLDN16, CLDN17, CLDN18, CLDN19, CLDN2, CLDN20, CLDN22, CLDN23, CLDN24, CLDN25, CLDN3, CLDN34, CLDN4, CLDN5, CLDN6, CLDN7, CLDN8, CLDN9, CLDND1, CLMP, CRB3, CXADR, CYTH1, CYTH2, CYTH3, DSG3, ECT2, EPB41L4B, EPCAM, EPPK1, ESAM, F11R, FRMD4A, FRMD4B, FRMPD2, IGSF5
- ILDR1, ILDR2, JAM2, JAM3, LIN7A, LIN7B, LIN7C, LSR, LUZP1, MAGI1, MAGI3, MAPK15, MARVELD2, MARVELD3, MICALL2, MPDZ, MPP7, MTDH, MXRA8, NHS, NPHP1, NPHP4, OCLN, PALS1, PARD3, PARD3B, PARD6A, PARD6B, PARD6G, PATJ, PDCD6IP, PLXDC1, POF1B, POPDC1, RAB13, RIGI, RPGRIP1L, SAPCD2, SH3BP1, SHROOM2, SYMPK, SYNPO, TBCD, TGFBR1, TJAP1, TJP1, TJP2, TJP3, TMEM114, TRAF4
- UBN1, USP53, VAPA, VASP, WNK4, WWTR1, YAP1

Category: Tight junction